MNXR168076: reaction in the MetaNetX namespace

Reaction: (3R)-hydroxydodecanoyl-[ACP] (MNXM1091253) = (2E)-dodecenoyl-[ACP] (MNXM1091254) + H2O (WATER)
Not balanced or not checked.
Compounds:
- (3R)-hydroxydodecanoyl-[ACP] (MNXM1091253; rheaG:9642)
- (2E)-dodecenoyl-[ACP] (MNXM1091254; rheaG:9643)
- H2O (WATER; mnx:WATER), H2O, charge 0, SMILES [H]O[H]

The same reaction in each source database:
- Rhea 41876: (3R)-hydroxydodecanoyl-[ACP] = (2E)-dodecenoyl-[ACP] + H2O
